Protein: Fli1 (Fli1 proto-oncogene, ETS transcription factor)
Species: Mus musculus
Database: PhosphoSitePlus regulatory sites
Protein type: DNA-binding; Oncoprotein; Transcription factor
UniProt: P26323

Modified sites with a known effect (2):
- S10 phosphorylation: GTIKEALsVVSDDQS | function: molecular association, regulation | process: transcription, inhibited | protein binding: AML1 (disrupted) | note: inhibits megakaryocyte maturation | PMID 19470763
- T312 phosphorylation: TNGEFKMtDPDEVAR | domain Ets | function: protein degradation | process: transcription, inhibited | note: inhibited transcription of CDH5, PECAM1, PDGFB and MMP9 genes, impaired leaky vessels | PMID 25707716
